A logical model

- MYC: level 1 if active inputs are exactly {AR_ERG, mTORC1}; level 1 if active inputs are exactly {TCF, mTORC1}; level 1 if active inputs are exactly {TCF, AR_ERG, mTORC1}; level 1 if active inputs are exactly {SHH, mTORC1}; level 1 if active inputs are exactly {SHH, AR_ERG, mTORC1}; level 1 if active inputs are exactly {SHH, TCF, mTORC1}; level 1 if active inputs are exactly {SHH, TCF, AR_ERG, mTORC1}; level 1 if active inputs are exactly {p38, AR_ERG}; level 1 if active inputs are exactly {p38, AR_ERG, mTORC1}; level 1 if active inputs are exactly {p38, TCF}; level 1 if active inputs are exactly {p38, TCF, mTORC1}; level 1 if active inputs are exactly {p38, TCF, AR_ERG}; level 1 if active inputs are exactly {p38, TCF, AR_ERG, mTORC1}; level 1 if active inputs are exactly {p38, SHH}; level 1 if active inputs are exactly {p38, SHH, mTORC1}; level 1 if active inputs are exactly {p38, SHH, AR_ERG}; level 1 if active inputs are exactly {p38, SHH, AR_ERG, mTORC1}; level 1 if active inputs are exactly {p38, SHH, TCF}; level 1 if active inputs are exactly {p38, SHH, TCF, mTORC1}; level 1 if active inputs are exactly {p38, SHH, TCF, AR_ERG}; level 1 if active inputs are exactly {p38, SHH, TCF, AR_ERG, mTORC1}; level 1 if active inputs are exactly {NF_kB, mTORC1}; level 1 if active inputs are exactly {NF_kB, AR_ERG, mTORC1}; level 1 if active inputs are exactly {NF_kB, TCF, mTORC1}; level 1 if active inputs are exactly {NF_kB, TCF, AR_ERG, mTORC1}; level 1 if active inputs are exactly {NF_kB, SHH, mTORC1}; level 1 if active inputs are exactly {NF_kB, SHH, AR_ERG, mTORC1}; level 1 if active inputs are exactly {NF_kB, SHH, TCF, mTORC1}; level 1 if active inputs are exactly {NF_kB, SHH, TCF, AR_ERG, mTORC1}; level 1 if active inputs are exactly {NF_kB, p38}; level 1 if active inputs are exactly {NF_kB, p38, mTORC1}; level 1 if active inputs are exactly {NF_kB, p38, AR_ERG}; level 1 if active inputs are exactly {NF_kB, p38, AR_ERG, mTORC1}; level 1 if active inputs are exactly {NF_kB, p38, TCF}; level 1 if active inputs are exactly {NF_kB, p38, TCF, mTORC1}; level 1 if active inputs are exactly {NF_kB, p38, TCF, AR_ERG}; level 1 if active inputs are exactly {NF_kB, p38, TCF, AR_ERG, mTORC1}; level 1 if active inputs are exactly {NF_kB, p38, SHH}; level 1 if active inputs are exactly {NF_kB, p38, SHH, mTORC1}; level 1 if active inputs are exactly {NF_kB, p38, SHH, AR_ERG}; level 1 if active inputs are exactly {NF_kB, p38, SHH, AR_ERG, mTORC1}; level 1 if active inputs are exactly {NF_kB, p38, SHH, TCF}; level 1 if active inputs are exactly {NF_kB, p38, SHH, TCF, mTORC1}; level 1 if active inputs are exactly {NF_kB, p38, SHH, TCF, AR_ERG}; level 1 if active inputs are exactly {NF_kB, p38, SHH, TCF, AR_ERG, mTORC1}; level 1 if active inputs are exactly {GLI, mTORC1}; level 1 if active inputs are exactly {GLI, AR_ERG, mTORC1}; level 1 if active inputs are exactly {GLI, TCF, mTORC1}; level 1 if active inputs are exactly {GLI, TCF, AR_ERG, mTORC1}; level 1 if active inputs are exactly {GLI, SHH, mTORC1}; level 1 if active inputs are exactly {GLI, SHH, AR_ERG, mTORC1}; level 1 if active inputs are exactly {GLI, SHH, TCF, mTORC1}; level 1 if active inputs are exactly {GLI, SHH, TCF, AR_ERG, mTORC1}; level 1 if active inputs are exactly {GLI, NF_kB, mTORC1}; level 1 if active inputs are exactly {GLI, NF_kB, AR_ERG, mTORC1}; level 1 if active inputs are exactly {GLI, NF_kB, TCF, mTORC1}; level 1 if active inputs are exactly {GLI, NF_kB, TCF, AR_ERG, mTORC1}; level 1 if active inputs are exactly {GLI, NF_kB, SHH, mTORC1}; level 1 if active inputs are exactly {GLI, NF_kB, SHH, AR_ERG, mTORC1}; level 1 if active inputs are exactly {GLI, NF_kB, SHH, TCF, mTORC1}; level 1 if active inputs are exactly {GLI, NF_kB, SHH, TCF, AR_ERG, mTORC1}; level 1 if active inputs are exactly {GLI, p38}; level 1 if active inputs are exactly {GLI, p38, mTORC1}; level 1 if active inputs are exactly {GLI, p38, AR_ERG}; level 1 if active inputs are exactly {GLI, p38, AR_ERG, mTORC1}; level 1 if active inputs are exactly {GLI, p38, TCF}; level 1 if active inputs are exactly {GLI, p38, TCF, mTORC1}; level 1 if active inputs are exactly {GLI, p38, TCF, AR_ERG}; level 1 if active inputs are exactly {GLI, p38, TCF, AR_ERG, mTORC1}; level 1 if active inputs are exactly {GLI, p38, SHH}; level 1 if active inputs are exactly {GLI, p38, SHH, mTORC1}; level 1 if active inputs are exactly {GLI, p38, SHH, AR_ERG}; level 1 if active inputs are exactly {GLI, p38, SHH, AR_ERG, mTORC1}; level 1 if active inputs are exactly {GLI, p38, SHH, TCF}; level 1 if active inputs are exactly {GLI, p38, SHH, TCF, mTORC1}; level 1 if active inputs are exactly {GLI, p38, SHH, TCF, AR_ERG}; level 1 if active inputs are exactly {GLI, p38, SHH, TCF, AR_ERG, mTORC1}; level 1 if active inputs are exactly {GLI, NF_kB, p38}; level 1 if active inputs are exactly {GLI, NF_kB, p38, mTORC1}; level 1 if active inputs are exactly {GLI, NF_kB, p38, AR_ERG}; level 1 if active inputs are exactly {GLI, NF_kB, p38, AR_ERG, mTORC1}; level 1 if active inputs are exactly {GLI, NF_kB, p38, TCF}; level 1 if active inputs are exactly {GLI, NF_kB, p38, TCF, mTORC1}; level 1 if active inputs are exactly {GLI, NF_kB, p38, TCF, AR_ERG}; level 1 if active inputs are exactly {GLI, NF_kB, p38, TCF, AR_ERG, mTORC1}; level 1 if active inputs are exactly {GLI, NF_kB, p38, SHH}; level 1 if active inputs are exactly {GLI, NF_kB, p38, SHH, mTORC1}; level 1 if active inputs are exactly {GLI, NF_kB, p38, SHH, AR_ERG}; level 1 if active inputs are exactly {GLI, NF_kB, p38, SHH, AR_ERG, mTORC1}; level 1 if active inputs are exactly {GLI, NF_kB, p38, SHH, TCF}; level 1 if active inputs are exactly {GLI, NF_kB, p38, SHH, TCF, mTORC1}; level 1 if active inputs are exactly {GLI, NF_kB, p38, SHH, TCF, AR_ERG}; level 1 if active inputs are exactly {GLI, NF_kB, p38, SHH, TCF, AR_ERG, mTORC1}; level 1 if active inputs are exactly {JUN, mTORC1}; level 1 if active inputs are exactly {JUN, AR_ERG, mTORC1}; level 1 if active inputs are exactly {JUN, TCF, mTORC1}; level 1 if active inputs are exactly {JUN, TCF, AR_ERG, mTORC1}; level 1 if active inputs are exactly {JUN, SHH, mTORC1}; level 1 if active inputs are exactly {JUN, SHH, AR_ERG, mTORC1}; level 1 if active inputs are exactly {JUN, SHH, TCF, mTORC1}; level 1 if active inputs are exactly {JUN, SHH, TCF, AR_ERG, mTORC1}; level 1 if active inputs are exactly {JUN, NF_kB, mTORC1}; level 1 if active inputs are exactly {JUN, NF_kB, AR_ERG, mTORC1}; level 1 if active inputs are exactly {JUN, NF_kB, TCF, mTORC1}; level 1 if active inputs are exactly {JUN, NF_kB, TCF, AR_ERG, mTORC1}; level 1 if active inputs are exactly {JUN, NF_kB, SHH, mTORC1}; level 1 if active inputs are exactly {JUN, NF_kB, SHH, AR_ERG, mTORC1}; level 1 if active inputs are exactly {JUN, NF_kB, SHH, TCF, mTORC1}; level 1 if active inputs are exactly {JUN, NF_kB, SHH, TCF, AR_ERG, mTORC1}; level 1 if active inputs are exactly {JUN, GLI, mTORC1}; level 1 if active inputs are exactly {JUN, GLI, AR_ERG, mTORC1}; level 1 if active inputs are exactly {JUN, GLI, TCF, mTORC1}; level 1 if active inputs are exactly {JUN, GLI, TCF, AR_ERG, mTORC1}; level 1 if active inputs are exactly {JUN, GLI, SHH, mTORC1}; level 1 if active inputs are exactly {JUN, GLI, SHH, AR_ERG, mTORC1}; level 1 if active inputs are exactly {JUN, GLI, SHH, TCF, mTORC1}; level 1 if active inputs are exactly {JUN, GLI, SHH, TCF, AR_ERG, mTORC1}; level 1 if active inputs are exactly {JUN, GLI, NF_kB, mTORC1}; level 1 if active inputs are exactly {JUN, GLI, NF_kB, AR_ERG, mTORC1}; level 1 if active inputs are exactly {JUN, GLI, NF_kB, TCF, mTORC1}; level 1 if active inputs are exactly {JUN, GLI, NF_kB, TCF, AR_ERG, mTORC1}; level 1 if active inputs are exactly {JUN, GLI, NF_kB, SHH, mTORC1}; level 1 if active inputs are exactly {JUN, GLI, NF_kB, SHH, AR_ERG, mTORC1}; level 1 if active inputs are exactly {JUN, GLI, NF_kB, SHH, TCF, mTORC1}; level 1 if active inputs are exactly {JUN, GLI, NF_kB, SHH, TCF, AR_ERG, mTORC1}; level 1 if active inputs are exactly {JUN, p38}; level 1 if active inputs are exactly {JUN, p38, mTORC1}; level 1 if active inputs are exactly {JUN, p38, AR_ERG}; level 1 if active inputs are exactly {JUN, p38, AR_ERG, mTORC1}; level 1 if active inputs are exactly {JUN, p38, TCF}; level 1 if active inputs are exactly {JUN, p38, TCF, mTORC1}; level 1 if active inputs are exactly {JUN, p38, TCF, AR_ERG}; level 1 if active inputs are exactly {JUN, p38, TCF, AR_ERG, mTORC1}; level 1 if active inputs are exactly {JUN, p38, SHH}; level 1 if active inputs are exactly {JUN, p38, SHH, mTORC1}; level 1 if active inputs are exactly {JUN, p38, SHH, AR_ERG}; level 1 if active inputs are exactly {JUN, p38, SHH, AR_ERG, mTORC1}; level 1 if active inputs are exactly {JUN, p38, SHH, TCF}; level 1 if active inputs are exactly {JUN, p38, SHH, TCF, mTORC1}; level 1 if active inputs are exactly {JUN, p38, SHH, TCF, AR_ERG}; level 1 if active inputs are exactly {JUN, p38, SHH, TCF, AR_ERG, mTORC1}; level 1 if active inputs are exactly {JUN, NF_kB, p38}; level 1 if active inputs are exactly {JUN, NF_kB, p38, mTORC1}; level 1 if active inputs are exactly {JUN, NF_kB, p38, AR_ERG}; level 1 if active inputs are exactly {JUN, NF_kB, p38, AR_ERG, mTORC1}; level 1 if active inputs are exactly {JUN, NF_kB, p38, TCF}; level 1 if active inputs are exactly {JUN, NF_kB, p38, TCF, mTORC1}; level 1 if active inputs are exactly {JUN, NF_kB, p38, TCF, AR_ERG}; level 1 if active inputs are exactly {JUN, NF_kB, p38, TCF, AR_ERG, mTORC1}; level 1 if active inputs are exactly {JUN, NF_kB, p38, SHH}; level 1 if active inputs are exactly {JUN, NF_kB, p38, SHH, mTORC1}; level 1 if active inputs are exactly {JUN, NF_kB, p38, SHH, AR_ERG}; level 1 if active inputs are exactly {JUN, NF_kB, p38, SHH, AR_ERG, mTORC1}; level 1 if active inputs are exactly {JUN, NF_kB, p38, SHH, TCF}; level 1 if active inputs are exactly {JUN, NF_kB, p38, SHH, TCF, mTORC1}; level 1 if active inputs are exactly {JUN, NF_kB, p38, SHH, TCF, AR_ERG}; level 1 if active inputs are exactly {JUN, NF_kB, p38, SHH, TCF, AR_ERG, mTORC1}; level 1 if active inputs are exactly {JUN, GLI, p38}; level 1 if active inputs are exactly {JUN, GLI, p38, mTORC1}; level 1 if active inputs are exactly {JUN, GLI, p38, AR_ERG}; level 1 if active inputs are exactly {JUN, GLI, p38, AR_ERG, mTORC1}; level 1 if active inputs are exactly {JUN, GLI, p38, TCF}; level 1 if active inputs are exactly {JUN, GLI, p38, TCF, mTORC1}; level 1 if active inputs are exactly {JUN, GLI, p38, TCF, AR_ERG}; level 1 if active inputs are exactly {JUN, GLI, p38, TCF, AR_ERG, mTORC1}; level 1 if active inputs are exactly {JUN, GLI, p38, SHH}; level 1 if active inputs are exactly {JUN, GLI, p38, SHH, mTORC1}; level 1 if active inputs are exactly {JUN, GLI, p38, SHH, AR_ERG}; level 1 if active inputs are exactly {JUN, GLI, p38, SHH, AR_ERG, mTORC1}; level 1 if active inputs are exactly {JUN, GLI, p38, SHH, TCF}; level 1 if active inputs are exactly {JUN, GLI, p38, SHH, TCF, mTORC1}; level 1 if active inputs are exactly {JUN, GLI, p38, SHH, TCF, AR_ERG}; level 1 if active inputs are exactly {JUN, GLI, p38, SHH, TCF, AR_ERG, mTORC1}; level 1 if active inputs are exactly {JUN, GLI, NF_kB, p38}; level 1 if active inputs are exactly {JUN, GLI, NF_kB, p38, mTORC1}; level 1 if active inputs are exactly {JUN, GLI, NF_kB, p38, AR_ERG}; level 1 if active inputs are exactly {JUN, GLI, NF_kB, p38, AR_ERG, mTORC1}; level 1 if active inputs are exactly {JUN, GLI, NF_kB, p38, TCF}; level 1 if active inputs are exactly {JUN, GLI, NF_kB, p38, TCF, mTORC1}; level 1 if active inputs are exactly {JUN, GLI, NF_kB, p38, TCF, AR_ERG}; level 1 if active inputs are exactly {JUN, GLI, NF_kB, p38, TCF, AR_ERG, mTORC1}; level 1 if active inputs are exactly {JUN, GLI, NF_kB, p38, SHH}; level 1 if active inputs are exactly {JUN, GLI, NF_kB, p38, SHH, mTORC1}; level 1 if active inputs are exactly {JUN, GLI, NF_kB, p38, SHH, AR_ERG}; level 1 if active inputs are exactly {JUN, GLI, NF_kB, p38, SHH, AR_ERG, mTORC1}; level 1 if active inputs are exactly {JUN, GLI, NF_kB, p38, SHH, TCF}; level 1 if active inputs are exactly {JUN, GLI, NF_kB, p38, SHH, TCF, mTORC1}; level 1 if active inputs are exactly {JUN, GLI, NF_kB, p38, SHH, TCF, AR_ERG}; level 1 if active inputs are exactly {JUN, GLI, NF_kB, p38, SHH, TCF, AR_ERG, mTORC1}; level 1 if active inputs are exactly {FOS, mTORC1}; level 1 if active inputs are exactly {FOS, AR_ERG, mTORC1}; level 1 if active inputs are exactly {FOS, TCF, mTORC1}; level 1 if active inputs are exactly {FOS, TCF, AR_ERG, mTORC1}; level 1 if active inputs are exactly {FOS, SHH, mTORC1}; level 1 if active inputs are exactly {FOS, SHH, AR_ERG, mTORC1}; level 1 if active inputs are exactly {FOS, SHH, TCF, mTORC1}; level 1 if active inputs are exactly {FOS, SHH, TCF, AR_ERG, mTORC1}; level 1 if active inputs are exactly {FOS, NF_kB, mTORC1}; level 1 if active inputs are exactly {FOS, NF_kB, AR_ERG, mTORC1}; level 1 if active inputs are exactly {FOS, NF_kB, TCF, mTORC1}; level 1 if active inputs are exactly {FOS, NF_kB, TCF, AR_ERG, mTORC1}; level 1 if active inputs are exactly {FOS, NF_kB, SHH, mTORC1}; level 1 if active inputs are exactly {FOS, NF_kB, SHH, AR_ERG, mTORC1}; level 1 if active inputs are exactly {FOS, NF_kB, SHH, TCF, mTORC1}; level 1 if active inputs are exactly {FOS, NF_kB, SHH, TCF, AR_ERG, mTORC1}; level 1 if active inputs are exactly {FOS, GLI, mTORC1}; level 1 if active inputs are exactly {FOS, GLI, AR_ERG, mTORC1}; level 1 if active inputs are exactly {FOS, GLI, TCF, mTORC1}; level 1 if active inputs are exactly {FOS, GLI, TCF, AR_ERG, mTORC1}; level 1 if active inputs are exactly {FOS, GLI, SHH, mTORC1}; level 1 if active inputs are exactly {FOS, GLI, SHH, AR_ERG, mTORC1}; level 1 if active inputs are exactly {FOS, GLI, SHH, TCF, mTORC1}; level 1 if active inputs are exactly {FOS, GLI, SHH, TCF, AR_ERG, mTORC1}; level 1 if active inputs are exactly {FOS, GLI, NF_kB, mTORC1}; level 1 if active inputs are exactly {FOS, GLI, NF_kB, AR_ERG, mTORC1}; level 1 if active inputs are exactly {FOS, GLI, NF_kB, TCF, mTORC1}; level 1 if active inputs are exactly {FOS, GLI, NF_kB, TCF, AR_ERG, mTORC1}; level 1 if active inputs are exactly {FOS, GLI, NF_kB, SHH, mTORC1}; level 1 if active inputs are exactly {FOS, GLI, NF_kB, SHH, AR_ERG, mTORC1}; level 1 if active inputs are exactly {FOS, GLI, NF_kB, SHH, TCF, mTORC1}; level 1 if active inputs are exactly {FOS, GLI, NF_kB, SHH, TCF, AR_ERG, mTORC1}; level 1 if active inputs are exactly {FOS, JUN, mTORC1}; level 1 if active inputs are exactly {FOS, JUN, AR_ERG, mTORC1}; level 1 if active inputs are exactly {FOS, JUN, TCF, mTORC1}; level 1 if active inputs are exactly {FOS, JUN, TCF, AR_ERG, mTORC1}; level 1 if active inputs are exactly {FOS, JUN, SHH, mTORC1}; level 1 if active inputs are exactly {FOS, JUN, SHH, AR_ERG, mTORC1}; level 1 if active inputs are exactly {FOS, JUN, SHH, TCF, mTORC1}; level 1 if active inputs are exactly {FOS, JUN, SHH, TCF, AR_ERG, mTORC1}; level 1 if active inputs are exactly {FOS, JUN, NF_kB, mTORC1}; level 1 if active inputs are exactly {FOS, JUN, NF_kB, AR_ERG, mTORC1}; level 1 if active inputs are exactly {FOS, JUN, NF_kB, TCF, mTORC1}; level 1 if active inputs are exactly {FOS, JUN, NF_kB, TCF, AR_ERG, mTORC1}; level 1 if active inputs are exactly {FOS, JUN, NF_kB, SHH, mTORC1}; level 1 if active inputs are exactly {FOS, JUN, NF_kB, SHH, AR_ERG, mTORC1}; level 1 if active inputs are exactly {FOS, JUN, NF_kB, SHH, TCF, mTORC1}; level 1 if active inputs are exactly {FOS, JUN, NF_kB, SHH, TCF, AR_ERG, mTORC1}; level 1 if active inputs are exactly {FOS, JUN, GLI, mTORC1}; level 1 if active inputs are exactly {FOS, JUN, GLI, AR_ERG, mTORC1}; level 1 if active inputs are exactly {FOS, JUN, GLI, TCF, mTORC1}; level 1 if active inputs are exactly {FOS, JUN, GLI, TCF, AR_ERG, mTORC1}; level 1 if active inputs are exactly {FOS, JUN, GLI, SHH, mTORC1}; level 1 if active inputs are exactly {FOS, JUN, GLI, SHH, AR_ERG, mTORC1}; level 1 if active inputs are exactly {FOS, JUN, GLI, SHH, TCF, mTORC1}; level 1 if active inputs are exactly {FOS, JUN, GLI, SHH, TCF, AR_ERG, mTORC1}; level 1 if active inputs are exactly {FOS, JUN, GLI, NF_kB, mTORC1}; level 1 if active inputs are exactly {FOS, JUN, GLI, NF_kB, AR_ERG, mTORC1}; level 1 if active inputs are exactly {FOS, JUN, GLI, NF_kB, TCF, mTORC1}; level 1 if active inputs are exactly {FOS, JUN, GLI, NF_kB, TCF, AR_ERG, mTORC1}; level 1 if active inputs are exactly {FOS, JUN, GLI, NF_kB, SHH, mTORC1}; level 1 if active inputs are exactly {FOS, JUN, GLI, NF_kB, SHH, AR_ERG, mTORC1}; level 1 if active inputs are exactly {FOS, JUN, GLI, NF_kB, SHH, TCF, mTORC1}; level 1 if active inputs are exactly {FOS, JUN, GLI, NF_kB, SHH, TCF, AR_ERG, mTORC1}; level 1 if active inputs are exactly {FOS, p38}; level 1 if active inputs are exactly {FOS, p38, mTORC1}; level 1 if active inputs are exactly {FOS, p38, AR_ERG}; level 1 if active inputs are exactly {FOS, p38, AR_ERG, mTORC1}; level 1 if active inputs are exactly {FOS, p38, TCF}; level 1 if active inputs are exactly {FOS, p38, TCF, mTORC1}; level 1 if active inputs are exactly {FOS, p38, TCF, AR_ERG}; level 1 if active inputs are exactly {FOS, p38, TCF, AR_ERG, mTORC1}; level 1 if active inputs are exactly {FOS, p38, SHH}; level 1 if active inputs are exactly {FOS, p38, SHH, mTORC1}; level 1 if active inputs are exactly {FOS, p38, SHH, AR_ERG}; level 1 if active inputs are exactly {FOS, p38, SHH, AR_ERG, mTORC1}; level 1 if active inputs are exactly {FOS, p38, SHH, TCF}; level 1 if active inputs are exactly {FOS, p38, SHH, TCF, mTORC1}; level 1 if active inputs are exactly {FOS, p38, SHH, TCF, AR_ERG}; level 1 if active inputs are exactly {FOS, p38, SHH, TCF, AR_ERG, mTORC1}; level 1 if active inputs are exactly {FOS, NF_kB, p38}; level 1 if active inputs are exactly {FOS, NF_kB, p38, mTORC1}; level 1 if active inputs are exactly {FOS, NF_kB, p38, AR_ERG}; level 1 if active inputs are exactly {FOS, NF_kB, p38, AR_ERG, mTORC1}; level 1 if active inputs are exactly {FOS, NF_kB, p38, TCF}; level 1 if active inputs are exactly {FOS, NF_kB, p38, TCF, mTORC1}; level 1 if active inputs are exactly {FOS, NF_kB, p38, TCF, AR_ERG}; level 1 if active inputs are exactly {FOS, NF_kB, p38, TCF, AR_ERG, mTORC1}; level 1 if active inputs are exactly {FOS, NF_kB, p38, SHH}; level 1 if active inputs are exactly {FOS, NF_kB, p38, SHH, mTORC1}; level 1 if active inputs are exactly {FOS, NF_kB, p38, SHH, AR_ERG}; level 1 if active inputs are exactly {FOS, NF_kB, p38, SHH, AR_ERG, mTORC1}; level 1 if active inputs are exactly {FOS, NF_kB, p38, SHH, TCF}; level 1 if active inputs are exactly {FOS, NF_kB, p38, SHH, TCF, mTORC1}; level 1 if active inputs are exactly {FOS, NF_kB, p38, SHH, TCF, AR_ERG}; level 1 if active inputs are exactly {FOS, NF_kB, p38, SHH, TCF, AR_ERG, mTORC1}; level 1 if active inputs are exactly {FOS, GLI, p38}; level 1 if active inputs are exactly {FOS, GLI, p38, mTORC1}; level 1 if active inputs are exactly {FOS, GLI, p38, AR_ERG}; level 1 if active inputs are exactly {FOS, GLI, p38, AR_ERG, mTORC1}; level 1 if active inputs are exactly {FOS, GLI, p38, TCF}; level 1 if active inputs are exactly {FOS, GLI, p38, TCF, mTORC1}; level 1 if active inputs are exactly {FOS, GLI, p38, TCF, AR_ERG}; level 1 if active inputs are exactly {FOS, GLI, p38, TCF, AR_ERG, mTORC1}; level 1 if active inputs are exactly {FOS, GLI, p38, SHH}; level 1 if active inputs are exactly {FOS, GLI, p38, SHH, mTORC1}; level 1 if active inputs are exactly {FOS, GLI, p38, SHH, AR_ERG}; level 1 if active inputs are exactly {FOS, GLI, p38, SHH, AR_ERG, mTORC1}; level 1 if active inputs are exactly {FOS, GLI, p38, SHH, TCF}; level 1 if active inputs are exactly {FOS, GLI, p38, SHH, TCF, mTORC1}; level 1 if active inputs are exactly {FOS, GLI, p38, SHH, TCF, AR_ERG}; level 1 if active inputs are exactly {FOS, GLI, p38, SHH, TCF, AR_ERG, mTORC1}; level 1 

This is defaultID (GINsim logical model, repository sybila/biodivine-boolean-models). (part 3 of 16)